Left side:
- 3-hydroxyoctadecanoate: CHEBI:76614; formula C18H35O3, charge -1; SMILES CCCCCCCCCCCCCCCC(O)CC(=O)[O-]
- reduced [NADPH--hemoprotein reductase]: GENERIC:11964; reactive part FMNH2 (CHEBI:57618)
- O2 [dioxygen]: CHEBI:15379; formula O2, charge 0; SMILES O=O
Right side:
- 3,18-dihydroxyoctadecanoate: CHEBI:76615; formula C18H35O4, charge -1; SMILES O=C([O-])CC(O)CCCCCCCCCCCCCCCO
- oxidized [NADPH--hemoprotein reductase]: GENERIC:11965; reactive part FMN (CHEBI:58210)
- H2O [water]: CHEBI:15377; formula H2O, charge 0; SMILES O
- H(+) [hydron]: CHEBI:15378; formula H, charge 1; SMILES [H+]
Reaction SMILES (left to right): CCCCCCCCCCCCCCCC(O)CC(=O)[O-].CC1=C(C)C=C2C(=C1)NC1=C(NC(=O)NC1=O)N2C[C@H](O)[C@H](O)[C@H](O)COP(=O)([O-])[O-].O=O>>O=C([O-])CC(O)CCCCCCCCCCCCCCCO.CC1=C(C)C=C2C(=C1)/N=C1/C(=O)[N-]C(=O)N=C1N2C[C@H](O)[C@H](O)[C@H](O)COP(=O)([O-])[O-].[H]O[H].[H+]
Status: approved, chemically balanced.

Enzymes curated in Swiss-Prot (3 proteins, 1 organisms):
- Homo sapiens (Human): CYP4F2, Cytochrome P450 4F2 (P78329; physiological direction left-to-right; experimental; PMID:18065749); CYP4F3, Cytochrome P450 4F3 (Q08477; physiological direction left-to-right; experimental; PMID:18065749); CYP4F11, Cytochrome P450 4F11 (Q9HBI6; physiological direction left-to-right; experimental; PMID:18065749)

Literature: PMID:18065749

These participants make up RHEA:39735: 3-hydroxyoctadecanoate + reduced [NADPH--hemoprotein reductase] + O2 = 3,18-dihydroxyoctadecanoate + oxidized [NADPH--hemoprotein reductase] + H2O + H(+)
